Organism: Homo sapiens

Subunits:
DNA ligase 4 (LIG4, UniProt P49917), EC 6.5.1.1. Efficiently joins single-strand breaks in a double-stranded polydeoxynucleotide in an ATP-dependent reaction. Involved in DNA non-homologous end joining (NHEJ) required for double-strand break repair and V(D)J recombination. The LIG4-XRCC4 complex is responsible for the NHEJ ligation step, and XRCC4 enhances the joining activity of LIG4. Binding of the LIG4-XRCC4 complex to DNA ends is dependent on the assembly of the DNA-dependent protein kinase complex DNA-PK to these DNA ends.
Structural maintenance of chromosomes protein 2 (SMC2, UniProt O95347). Central component of the condensin complex, a complex required for conversion of interphase chromatin into mitotic-like condense chromosomes. The condensin complex probably introduces positive supercoils into relaxed DNA in the presence of type I topoisomerases and converts nicked DNA into positive knotted forms in the presence of type II topoisomerases.
Structural maintenance of chromosomes protein 4 (SMC4, UniProt Q9NTJ3). Central component of the condensin complex, a complex required for conversion of interphase chromatin into mitotic-like condense chromosomes. The condensin complex probably introduces positive supercoils into relaxed DNA in the presence of type I topoisomerases and converts nicked DNA into positive knotted forms in the presence of type II topoisomerases.

Enzyme or complex: DNA ligase IV-condensin complex